Reaction: H2O + Phe-Gly-Gly-Leu-Ala <-> Phe-Gly-Gly + Leu-Ala (SABIO-RK)
MetaNetX Reaction: MNXR132416

Bacillus thermoproteolyticus: thermolysin (EC 3.4.24.27), npr (P00800). Source: Thermolysin: kinetic study with oligopeptides (PMID 4993757).
  H2O + Phe-Gly-Gly-Leu-Ala => Phe-Gly-Gly + Leu-Ala; rate law Michaelis-Menten; pH 7, 40 °C; kcat 150.6 s^-1, Km(Phe-Gly-Gly-Leu-Ala) 0.0048 M, kcat/Km(Phe-Gly-Gly-Leu-Ala) 5.02e+04 M^-1 s^-1, concentration(unknown compound) 0.0004 mg/ml, concentration(Phe-Gly-Gly-Leu-Ala) 0 to 0.025 M